Pathway figure: Schematic diagram
Paper: NSUN2-mediated m5C modification of SOCS3 mRNA modulates macrophage polarization in bladder cancer. Yi Tang, et al. Cell Death Dis. 2026 Dec;17(1). PMC12827474, F9
Candidate Homo sapiens genes, from OCR of the figure and alias matching: ARG1, SOCS3, YBX1, NSUN2, TET2, CD86

Caption: NSUN2 promotes M2 polarization of TAMs by methylating SOCS3 mRNA, thereby activating the JAK2/STAT3 signaling pathway. Additionally, m5C methylation in BCa regulates the M1/M2 polarization of TAMs through the NSUN2-m5C-YBX1/TET2 axis
